A compound

[Properties]
Formula: C21H20Cl2O3
Exact mass: 390.0790
Mol weight: 391.28

[Classification]
Endocrine disrupting compounds > Pesticides and herbicides > Pyrethroid pesticides
Pesticides > Pesticides > Insecticides > Pyrethroid insecticides

The compound described above: Permethrin
KEGG compound C14388

[Comment]
Same as: D05443

[Cross-references]
CAS: 52645-53-1
PubChem: 17395388
NIKKAJI: J10.127C
